Type: synthetic organic, approved drug

Targets:
- DAT [SLC6A3] (inhibitor, inhibition, selective; pIC50 7.1; human; PMID 17228864)
- NET [SLC6A2] (inhibitor, inhibition, selective; pIC50 7.2; human)

Ligand: methylphenidate